Text mining of the figure suggests these Homo sapiens genes: INO80, APOBEC3F

Caption: Following the creation of a double-strand break, the Saccharomyces cerevisiae kinases Tel1 and Mec1 (ataxia telangiectasia (A-T) mutated (ATM) and A-T and RAD3-related (ATR) in mammals) phosphorylate H2AX. The non-histone protein 10 (Nhp10) subunit of the INO80 complex is needed for the complex to associate with phosphorylated H2AX (γ-H2AX). Once localized to the DNA break site, core catalytic subunits, such as actin-related protein 5 (Arp5) and Arp8, participate in DNA repair processes. The Tel1 and Mec1 kinases also phosphorylate INO80 subunit 4 (Ies4) to regulate the cell cycle checkpoint response. Therefore, Tel1 and Mec1 regulate two aspects of the INO80 complex when cells are exposed to DNA-damaging agents: the phosphorylation of H2AX, leading to the recruitment of the INO80 complex at DNA damage sites, and phosphorylation of the Ies4 subunit to influence the cell cycle checkpoint response.
Paper: Chromatin remodelling beyond transcription: the INO80 and SWR1 complexes. Ashby J. Morrison, et al. Nat Rev Mol Cell Biol. 2009 Jun;10(6):373-384. PMC6103619, F3
Pathway figure: Chromatin remodelling beyond transcription: the INO80 and SWR1 complexes
